Coenzyme A biosynthesis in Yersinia pestis bv. Antiqua (strain Antiqua)

Class: Cofactor biosynthesis

Sub-pathway: CoA from (R)-pantothenate
Step 1 of 5: Pantothenate kinase, gene coaA (YPA_3427), UniProt Q1C2D3, EC 2.7.1.33
  (R)-pantothenate + ATP = (R)-4'-phosphopantothenate + ADP + H(+) [RHEA:16373]
  Location: Cytoplasm
  Evidence for the pathway: by sequence model
Step 4 of 5: Phosphopantetheine adenylyltransferase, gene coaD (YPA_3489), UniProt Q1C271, EC 2.7.7.3
  (R)-4'-phosphopantetheine + ATP + H(+) = 3'-dephospho-CoA + diphosphate [RHEA:19801]
  Cofactors: Mg(2+)
  Location: Cytoplasm
  Function: Reversibly transfers an adenylyl group from ATP to 4'-phosphopantetheine, yielding dephospho-CoA (dPCoA) and pyrophosphate.
  Evidence for the pathway: by sequence model
